Organism: Homo sapiens
Source: CancerGeneCensus, mutation type

Members (27):
CSF1R, CSF3R, CSMD3, CTCF, DDB2, DDR2, ERBB3, ERBB4, FAT4, ID3, KLF6, LATS1, LEF1, MTOR, PMS1, POT1, PPP6C, PREX2, PTK6, PTPN13, PTPRT, SDHA, SMAD2, SRC, STAG1, USP8, ZFHX3

Category: Mis;N